# Otelixizumab (USAN)
KEGG drug D08959

[Properties]
  Formula: C6448H9954N1718O2016S42
  Exact mass: 145053.7464
  Mol weight: 145143.13
  Type: Monoclonal antibody

[Efficacy]
  Antidiabetic, Antipsoriatic, Anti-CD3 antibody

[Targets]
  CD3

[Pathways of the targets]
  T cell receptor signaling pathway (hsa04660)

[Classification]
  Target-based classification of drugs > Cell surface molecules and ligands > Other cell surface molecules > CD molecules > CD3

[Comment]
  Type I diabetes and psoriasis

[Cross-references]
  CAS: 881191-44-2
  PubChem: 96025642
